VAMP7 (vesicle associated membrane protein 7)
Homo sapiens, PhosphoSitePlus regulatory sites

Protein type: Membrane protein, integral
UniProt: P51809

Modified sites with a known effect (1):
- Y45 phosphorylation: SENNKLTySHGNYLF | domain Longin | function: molecular association, regulation; intracellular localization; protein conformation | process: exocytosis, induced; cell growth, induced; cytoskeletal reorganization; signaling pathway regulation | protein binding: RAB3IP (induced); RAB8A (induced); Rhodopsin (induced); SNAP-25 (induced); RAB11A (induced); STX1A (induced) | note: SRc and insulin/IGF-1 dependent signaling pathway. Increase axonal growth in hippocampal neurons | PMID 23471971; 30404838
